AK4 (Homo sapiens): relations recorded in HumanCyc
Pathway Commons derived these pairs by rule from the database's reactions. Any PMIDs belong to those reactions, and may not test the pair.

AK4 catalyses a step that follows the step catalysed by AACS; AARS1; AARS2; ACSBG1; ACSBG2; ACSF3 [PMID 21846720]; ACSL1 [PMID 10548543]; ACSL3; ACSL6 [PMID 15655248]; ACSM1 [PMID 10434065, 11470804]; ACSM3; ACSM4; ACSM5; ACSM6; ACSS1; ACSS2 [PMID 10843999]; ACSS3; ADPGK; ADPRM; ASNS [PMID 2564390]; ASS1 [PMID 518841, 6766737]; BPNT1 [PMID 10224133]; BPNT2 [PMID 21549350]; CARS1; CARS2.
AK4 catalyses a step that follows the step catalysed by CTU1 [PMID 19151091]; CTU2 [PMID 19151091]; DARS1; DARS2; EARS2; ENPP1; ENPP3; ENTPD1 [PMID 8529670, 8955160]; ENTPD3; ENTPD8; EPRS1 [PMID 1556743, 1988429, 2227938, 3290852, 8188258]; FARS2; FARSA; FARSB; FHIT; GARS1; GPHN [PMID 11095995]; HARS1; HARS2; IARS1; IARS2; KARS1; LARS1; LARS2; MARS1.
AK4 catalyses a step that follows the step catalysed by MARS2; NADSYN1 [PMID 12547821]; NARS1; NARS2; NUDT5; NUDT9; PARS2; PPCS [PMID 11923312]; PRPS1 [PMID 8253776]; PRPS1L1; PRPS2 [PMID 8253776]; QARS1; RARS1; RARS2; SARS1; SARS2; SEPHS1; SEPHS2; SLC27A2 [PMID 10198260, 21683154]; SLC27A4 [PMID 15653672]; SLC27A5; TARS1; TARS2; TARS3; TKFC [PMID 4688871].
AK4 catalyses a step that follows the step catalysed by TPK1; TRPM2; VARS1; VARS2; WARS1; WARS2; YARS1; YARS2.
AK4 catalyses a step that precedes the step catalysed by ADPGK; ATP5F1A [PMID 12110673]; ATP5F1B [PMID 12110673]; ATP5F1C [PMID 12110673]; ATP5F1D [PMID 12110673]; ATP5F1E [PMID 12110673]; ATP5MC1 [PMID 12110673]; ATP5MC2 [PMID 12110673]; ATP5MC3 [PMID 12110673]; ATP5ME [PMID 12110673]; ATP5MF [PMID 12110673]; ATP5MG [PMID 12110673]; ATP5PB [PMID 12110673]; ATP5PD [PMID 12110673]; ATP5PF [PMID 12110673]; ATP5PO [PMID 12110673]; ATP6V0A1 [PMID 9572882, 9916796, 10888887, 18157129, 18632794, 19113919]; ATP6V0B [PMID 9572882, 9916796, 10888887, 18157129, 18632794, 19113919]; ATP6V0C [PMID 9572882, 9916796, 10888887, 18157129, 18632794, 19113919]; ATP6V0D1 [PMID 9572882, 9916796, 10888887, 18157129, 18632794, 19113919]; ATP6V0E1 [PMID 9572882, 9916796, 10888887, 18157129, 18632794, 19113919]; ATP6V1A [PMID 9572882, 9916796, 10888887, 18157129, 18632794, 19113919]; ATP6V1B2 [PMID 9572882, 9916796, 10888887, 18157129, 18632794, 19113919]; ATP6V1C1 [PMID 9572882, 9916796, 10888887, 18157129, 18632794, 19113919]; ATP6V1D [PMID 9572882, 9916796, 10888887, 18157129, 18632794, 19113919].
AK4 catalyses a step that precedes the step catalysed by ATP6V1E1 [PMID 9572882, 9916796, 10888887, 18157129, 18632794, 19113919]; ATP6V1F [PMID 9572882, 9916796, 10888887, 18157129, 18632794, 19113919]; ATP6V1G1 [PMID 9572882, 9916796, 10888887, 18157129, 18632794, 19113919]; ATP6V1H [PMID 9572882, 9916796, 10888887, 18157129, 18632794, 19113919]; ATPAF1 [PMID 12110673]; ATPAF2 [PMID 12110673]; CANT1; ENTPD4 [PMID 9556635]; ENTPD5; ENTPD6; MT-ATP6 [PMID 12110673]; MT-ATP8 [PMID 12110673]; NME1 [PMID 9924799]; NME2 [PMID 9924799]; NME2P1; NME3; NME4; NME5; NME6; NME7; PKLR [PMID 3126495]; PKM [PMID 1854723]; VPS9D1 [PMID 12110673].
AK4 controls consumption of nucleoside 5'-triphoshate.
AK4 controls production of nucleoside 5'-diphosphate(3-).